# SML1

Organism: Saccharomyces cerevisiae S288C
Source: Gene Ontology annotations (SGD)

Repressed targets (1):
- RNR1 (S000000872), ribonucleotide-diphosphate reductase subunit RNR1: target of ribonucleoside-diphosphate reductase inhibitor activity, direct assay, PMID 10593972; target of ribonucleoside-diphosphate reductase inhibitor activity, direct assay, PMID 27155231

Regulator gene: S000004523, ribonucleotide reductase inhibiting protein SML1
